EC 6.3.2.33: tetrahydrosarcinapterin synthase

Reaction catalysed:
- 5,6,7,8-tetrahydromethanopterin + L-glutamate + ATP = 5,6,7,8-tetrahydrosarcinapterin + ADP + phosphate + H(+)
Comments:
- This enzyme catalyzes the biosynthesis of 5,6,7,8-tetrahydrosarcinapterin, a modified form of tetrahydromethanopterin found in the Methanosarcinales.
- It does not require K(+), and does not discriminate between ATP and GTP.
Class: Ligases (EC 6.-.-.-) > Forming carbon-nitrogen bonds (EC 6.3.-.-) > Acid--amino-acid ligases (peptide synthases) (EC 6.3.2.-)
Rhea reactions: 5,6,7,8-tetrahydromethanopterin + L-glutamate + ATP = 5,6,7,8-tetrahydrosarcinapterin + ADP + phosphate + H(+) (RHEA:30567)
Cofactors recorded on its proteins: Mg(2+) (4), Mn(2+) (4)
Pathways recorded on its proteins:
- Cofactor biosynthesis; 5,6,7,8-tetrahydrosarcinapterin biosynthesis (4)

Swiss-Prot proteins (4 in 4 organisms):
- Methanocaldococcus jannaschii (strain ATCC 43067 / DSM 2661 / JAL-1 / JCM 10045 / NBRC 100440) (Methanococcus jannaschii): mptN (Q58037)
- Methanococcus maripaludis (strain DSM 14266 / JCM 13030 / NBRC 101832 / S2 / LL): mptN (Q6LZC7)
- Methanosarcina acetivorans (strain ATCC 35395 / DSM 2834 / JCM 12185 / C2A): mptN (Q8TKX5)
- Methanosarcina mazei (strain ATCC BAA-159 / DSM 3647 / Goe1 / Go1 / JCM 11833 / OCM 88) (Methanosarcina frisia): mptN (Q8Q0M5)
